# AsflhD regulon

Organism: Escherichia coli K-12 MG1655
Source: RegulonDB 14.5
Regulator type: small RNA
Targets: 1 genes (0 activated, 1 repressed, 0 both)
Sequences: binding site in capitals, flanks in lower case

Regulated transcription units and genes:
- flhD: flhD, DNA-binding transcriptional dual regulator FlhD
    repressor, site cgtcgatttaGGAAAAATCTTAGATAAGTGTAAAGACCCATTTCTATTTGTAAGGACATATTAAACCAAAAAGGTGGTTCTGCTTATTGCAGCTTATCGCAACTATTCTAATGCTAATTATTTTTTACCGGGGCTTCCCGGCGACATCACGGGGTGCGGTGAAACCGCATAAAAATAAAGTTGGTTATTCTGGGTGGGAATAATGCATACCTCCGAGTTGCTGAaacacattta at -85.5 from the first gene; weak evidence (inferred from direct assay; gene expression analysis; inferred from mutant phenotype). PMID 36000733

Encoded by: asflhD
Also called: AsflhD
